Proposed mechanistic role of VimA in virulence modulation
VimA-Dependent Modulation of Acetyl Coenzyme A Levels and Lipid A Biosynthesis Can Alter Virulence in Porphyromonas gingivalis. A. Wilson Aruni, et al. Infect Immun. 2012 Feb;80(2):550-564. PMC3264320, Fig 10

Proposed mechanistic role of VimA in virulence modulation. VimA is an acetyl-CoA acetyltransferase found to be involved in the isoleucine degradation pathway, leading to acetyl-CoA. The acetyl-CoA substrate can be used in fatty acid elongation, an important step in lipid A synthesis. PG1343 (lipoate protein ligase) and PG1948 (lipoprotein) could be involved in binding of protein to the lipid A by means of lipoylation (PG1343) and N-terminal linkages (PG1948) (). In addition, lipoprotein PG1948 could also be C-terminally linked with the LPS associated with the peptidoglycan. Alteration in these linkages could affect the integrity of these structures, resulting in the lack of anchoring of the gingipains () and hence their appropriate biogenesis. It is also likely that the lipid A-associated proteins are important in gingipain biogenesis. Acetylation via acetyl-CoA, which is known to affect protein function in bacteria (), could control various protein functions, such as gingipain activation, thus leading to virulence modulation.

Candidate Homo sapiens genes, from OCR of the figure and alias matching: IRF6
